MNXR174021: protein (histidine) methyltransferase

Reaction: S-adenosyl-L-homocysteine + 2 H(+) + N(tele)-methyl-L-histidine residue = S-adenosyl-L-methionine + Protein-Histidines
Mass and charge balanced.
Compounds:
- S-adenosyl-L-homocysteine (MNXM1102167; chebi:57856), C14H20N6O5S, charge 0, SMILES NC1=NC=NC2=C1N=CN2[C@@H]1O[C@H](CSCC[C@H]([NH3+])C(=O)[O-])[C@@H](O)[C@H]1O
- H(+) (MNXM1; mnx:PROTON), H, charge 1, SMILES [H+]
- N(tele)-methyl-L-histidine residue (MNXM732491; chebi:16367), C7H9N3O*2, charge 0, SMILES [*]N[C@@H](CC1=CN(C)C=N1)C([*])=O
- S-adenosyl-L-methionine (MNXM1363767; chebi:59789), C15H23N6O5S, charge 1, SMILES C[S+](CC[C@H]([NH3+])C(=O)[O-])C[C@H]1O[C@@H](N2C=NC3=C2N=CN=C3N)[C@H](O)[C@@H]1O
- Protein-Histidines (MNXM680853; seedM:cpd27934), C6H8N3O*2, charge 1, SMILES [*][NH2+][C@@H](CC1=CNC=N1)C([*])=O
EC numbers: 2.1.1.85 (protein-histidine N-methyltransferase)

The same reaction in each source database:
- ModelSEED rxn17439 (protein (histidine) methyltransferase; 2.1.1.85-RXN.c; S-adenosyl methionine:protein-histidine N-methyltransferase; S-adenosyl-L-methionine:protein-L-histidine N-tele-methyltransferase; actin-specific histidine methyltransferase; protein methylase IV; protein-histidine N-methyltransferase): S-Adenosyl-L-methionine + Protein-Histidines = S-Adenosyl-homocysteine + H+ + Protein-N-methyl-histidines
